M_trehalose_methoxy_mycolate__2_cyclopropanated_rings (cpd16253) in ModelSEED biochemistry

formula C96H184O13, charge 0, mass 1544.0

Synonyms: M_trehalose_methoxy_mycolate_2_cyclopropanated_rings

Formed in:
- M_trehalose_methoxy_mycolate_phosphate_2_cyclopropanated_rings <=> Phosphate + M_trehalose_methoxy_mycolate__2_cyclopropanated_rings (rxn11370)
Consumed in:
- H2O + M_trehalose_mycolate___2_cyclopropanated_rings + M_trehalose_methoxy_mycolate__2_cyclopropanated_rings <=> TRHL + trehalose dimycolate (alpha mycolate+methoxymycolate) (rxn11374)